L-histidine biosynthesis in Deinococcus deserti (strain DSM 17065 / CIP 109153 / LMG 22923 / VCD115)

Class: Amino-acid biosynthesis

Sub-pathway: L-histidine from 5-phospho-alpha-D-ribose 1-diphosphate
Step 1 of 9: ATP phosphoribosyltransferase, gene hisG (Deide_12910), UniProt C1CVJ5, EC 2.4.2.17
  1-(5-phospho-beta-D-ribosyl)-ATP + diphosphate = 5-phospho-alpha-D-ribose 1-diphosphate + ATP [RHEA:18473]
  Location: Cytoplasm
  Function: Catalyzes the condensation of ATP and 5-phosphoribose 1-diphosphate to form N'-(5'-phosphoribosyl)-ATP (PR-ATP). Has a crucial role in the pathway because the rate of histidine biosynthesis seems to be controlled primarily by regulation of HisG enzymatic activity.
  Evidence for the pathway: by sequence model
Step 6 of 9: Imidazoleglycerol-phosphate dehydratase, gene hisB (Deide_09180), UniProt C1D1S1, EC 4.2.1.19
  D-erythro-1-(imidazol-4-yl)glycerol 3-phosphate = 3-(imidazol-4-yl)-2-oxopropyl phosphate + H2O [RHEA:11040]
  Location: Cytoplasm
  Evidence for the pathway: by sequence model
